Curated chemical-gene interactions, Comparative Toxicogenomics Database
Organism: Rattus norvegicus

The compound results in increased expression of protein:
- Cyp3a23-3a1 (PMID 10959800)

The compound results in decreased expression of mRNA:
- Gsta1 (PMID 9744569)

Effects on cell and tissue processes:
- the compound analog inhibits the reaction [[Ascorbic Acid co-treated with [Adenosine Diphosphate co-treated with ferric chloride]] results in increased membrane lipid catabolic process], in Microsomes, Liver (PMID 9303565)
- the compound inhibits the reaction [[Ascorbic Acid co-treated with [Adenosine Diphosphate co-treated with ferric chloride]] results in increased membrane lipid catabolic process], in Microsomes, Liver (PMID 9303565)
- the compound inhibits the reaction [tert-Butylhydroperoxide results in increased membrane lipid catabolic process], in Microsomes, Liver (PMID 9303565)
- the compound results in decreased membrane lipid catabolic process, in Serum (PMID 9303565)

Compound: Toremifene (MeSH D017312)
